Metronidazole phosphate (USAN)
KEGG drug D05017

## Properties
Formula: C6H10N3O6P
Exact mass: 251.0307
Mol weight: 251.13

## Efficacy
Antibacterial, Antiprotozoal, DNA synthesis inhibitor

## Targets
DNA

## Metabolism
Enzyme: CYP2A6

## Interactions
CYP inhibition: CYP2C9

## Class
Antiparasitic
DG01884  Imidazole antiprotozoal
Metabolizing enzyme substrate
DG01638  CYP2A6 substrate
Metabolizing enzyme inhibitor
DG01643  CYP2C9 inhibitor

## Classification
Anatomical Therapeutic Chemical (ATC) classification > A ALIMENTARY TRACT AND METABOLISM > A01 STOMATOLOGICAL PREPARATIONS > A01A STOMATOLOGICAL PREPARATIONS > A01AB Antiinfectives and antiseptics for local oral treatment > A01AB17 Metronidazole
Anatomical Therapeutic Chemical (ATC) classification > D DERMATOLOGICALS > D06 ANTIBIOTICS AND CHEMOTHERAPEUTICS FOR DERMATOLOGICAL USE > D06B CHEMOTHERAPEUTICS FOR TOPICAL USE > D06BX Other chemotherapeutics > D06BX01 Metronidazole
Anatomical Therapeutic Chemical (ATC) classification > G GENITO URINARY SYSTEM AND SEX HORMONES > G01 GYNECOLOGICAL ANTIINFECTIVES AND ANTISEPTICS > G01A ANTIINFECTIVES AND ANTISEPTICS, EXCL. COMBINATIONS WITH CORTICOSTEROIDS > G01AF Imidazole derivatives > G01AF01 Metronidazole
Anatomical Therapeutic Chemical (ATC) classification > J ANTIINFECTIVES FOR SYSTEMIC USE > J01 ANTIBACTERIALS FOR SYSTEMIC USE > J01X OTHER ANTIBACTERIALS > J01XD Imidazole derivatives > J01XD01 Metronidazole
Anatomical Therapeutic Chemical (ATC) classification > P ANTIPARASITIC PRODUCTS, INSECTICIDES AND REPELLENTS > P01 ANTIPROTOZOALS > P01A AGENTS AGAINST AMOEBIASIS AND OTHER PROTOZOAL DISEASES > P01AB Nitroimidazole derivatives > P01AB01 Metronidazole
Drug groups > Antiparasitic > DG01884  Imidazole antiprotozoal > DG00006  Metronidazole
Drug groups > Metabolizing enzyme substrate > DG01638  CYP2A6 substrate > DG00006  Metronidazole
Drug groups > Metabolizing enzyme inhibitor > DG01643  CYP2C9 inhibitor > DG00006  Metronidazole
Antimicrobials > Antibacterials > Bactericidal action > Imidazole
Antimicrobials > Antiparasitics > Agents against Amebiasis and other antiprotozoals > Nitroimidazole derivatives
Drug metabolizing enzymes and transporters [br08309.html] > Drug metabolizing enzymes

## Comment
Nitroimidazole derivative
ATC code: A01AB17 D06BX01 G01AF01 J01XD01 P01AB01
Chemical structure group: DG00006
Product (DG00006): D00409<JP/US>

## Cross-references
CAS: 73334-05-1
PubChem: 47206744
LigandBox: D05017
J-GLOBAL: J11.239I
